# Cobalamin biosynthesis protein CbiB (gene CBIB, UniProt Q5PDS9, HMDBP12591)

Organism: Salmonella enterica subsp. enterica serovar Paratyphi A str. ATCC 9150
Specific function: Converts cobyric acid to cobinamide by the addition of aminopropanol on the F carboxylic group. However, the true cosubstrate could be (R)-1-amino-2-propanol O-2-phosphate, leading to cobinamide phosphate.
Domains: CobD_Cbib (PF03186)

## Associated metabolites
Aminopropanol

## Pathways
adenosylcobalamin biosynthesis; Biosynthesis of cofactors (map01240); Porphyrin and chlorophyll metabolism (map00860)

## Gene Ontology
Biological process: cobalamin biosynthetic process
Cellular component: plasma membrane; integral to membrane
Molecular function: ABC-type vitamin B12 transporter activity; threonine-phosphate decarboxylase activity

## References
PMID 15531882